3 reactions in ModelSEED biochemistry, ordered through shared intermediates.

1. RXN-8825.c (rxn25172): NADH + O2 + H+ + 2,6-DNT => NAD + Nitrite + 3-methyl-4-nitrocatechol
2. RXN-8826.c (rxn25173): O2 + 3-methyl-4-nitrocatechol => H+ + 2-hydroxy-5-nitro-6-oxohepta-2,4-dienoate
3. RXN-8827.c (rxn25174): H2O + 2-hydroxy-5-nitro-6-oxohepta-2,4-dienoate => Acetate + H+ + 2-hydroxy-5-nitropenta-2,4-dienoate

These steps belong to the MetaCyc pathway 2,6-dinitrotoluene degradation.
Classes: Dinitrotoluene Degradation; Nitroaromatic Compound Degradation; Aromatic Compound Degradation; Degradation/Utilization/Assimilation